microRNA: hsa-miR-8065
Species: Mus musculus
Database: miRTarBase
Content: experimentally tested microRNA to target interactions; genes are those of the organism named

Weak evidence from HITS-CLIP聽, PMID 24038734 (1):
Map1b
